Tetracenomycin A2 (cpd09124) in ModelSEED biochemistry

formula C23H18O8, charge 0, mass 422.0; SMILES COC(=O)c1c(OC)cc2cc3c(c(O)c2c1C)C(=O)c1c(O)cc(OC)cc1C3=O; InChIKey BXLGPMDGOMEFBX-UHFFFAOYSA-N

Synonyms: Tcm A2; methyl 10,12-dihydroxy-3,8-dimethoxy-1-methyl-6,11-dioxo-6,11-dihydrotetracene-2-carboxylate

KEGG C12371; MetaCyc CPD-16677; ChEBI 32197

Formed in:
- Tetracenomycin E <=> Tetracenomycin A2 (rxn04535, EC 2.1.1.-)
- S-Adenosyl-L-methionine + Tetracenomycin E <=> S-Adenosyl-homocysteine + Tetracenomycin A2 (rxn39762)
Consumed in:
- Tetracenomycin A2 => Tetracenomycin C (rxn04536, EC 1.-.-.-)
- Tetracenomycin A2 => Tetracenomycin X (rxn04546)
- 2 NADPH + 2 O2 + 2 H+ + Tetracenomycin A2 => H2O + 2 NADP + Tetracenomycin C (rxn39763)
- NADPH + O2 + Tetracenomycin A2 => H2O + NADP + 4-hydroxytetracenomycin A2 (rxn41446)
- 2 NADH + 2 O2 + 2 H+ + Tetracenomycin A2 => H2O + 2 NAD + Tetracenomycin C (rxn51611)